Simplified sketch showing the mode of action of statins as immunosuppressive strategy
Immune modulatory effects of statins. Robert Zeiser. Immunology. 2018 May;154(1):69-75. PMC5904709, F1

Simplified sketch showing the mode of action of statins as immunosuppressive strategy. Statins inhibit the rate‐limiting enzyme of the mevalonate pathway leading to reduced levels of its downstream products. The pyrophosphate downstream products are critical for geranylgeranylation or farnesylation of GTPases that mediate multiple steps in the immune response such as cell migration, activation, signalling and cytokine production.

Candidate Homo sapiens genes, from OCR of the figure and alias matching: AKT1, RAC1, RAC2, RAC3, RHOG, RHO, RHOD, RHOA, RHOB, RHOC, KRAS, HRAS, NRAS, IL37, IL23A, TNF
